Regulon: Cobalamin regulon
Species: Azorhizobium caulinodans ORS 571
Database: RegPrecise 3
Biological process: Cobalamin biosynthesis
Effector: Adenosylcobalamin
Regulator family: RF00174
Regulog: Cobalamin - Rhizobiales
Regulator type: RNA regulatory element
Size: 4 genes in 2 operons
Method: comparative genomics reconstruction; positions are relative to the first gene's start codon

Regulated operons:
Operon cfrX-cobW-cobN
  Element: TTAGTGGCCCCATCG... at -310 (score 94.9)
  cfrX (AZC_3933): Predicted metal-binding protein
  cobW (AZC_3934): CobW GTPase involved in cobalt insertion for B12 biosynthesis
  cobN (AZC_3935): CobN component of cobalt chelatase involved in B12 biosynthesis
Operon cbtC
  Element: GCTAAGGTGTCATCG... at -316 (score 106.9)
  cbtC (AZC_0148): Predicted cobalt transporter CbtC
